Pathway: protein lipoylation via exogenous pathway
Organism: Yersinia pestis bv. Antiqua (strain Antiqua)

Class: Protein modification

Sub-pathway: protein N(6)-(lipoyl)lysine from lipoate
Step 1 of 2: Lipoate-protein ligase A, gene lplA (YPA_1758), UniProt Q1C748, EC 6.3.1.20
  L-lysyl-[lipoyl-carrier protein] + (R)-lipoate + ATP = N(6)-[(R)-lipoyl]-L-lysyl-[lipoyl-carrier protein] + AMP + diphosphate + H(+) [RHEA:49288]
  Location: Cytoplasm
  Evidence for the pathway: by sequence model
Step 2 of 2: Lipoate-protein ligase A, gene lplA (YPA_1758), UniProt Q1C748, EC 6.3.1.20
  L-lysyl-[lipoyl-carrier protein] + (R)-lipoate + ATP = N(6)-[(R)-lipoyl]-L-lysyl-[lipoyl-carrier protein] + AMP + diphosphate + H(+) [RHEA:49288]
  Location: Cytoplasm
  Function: Catalyzes both the ATP-dependent activation of exogenously supplied lipoate to lipoyl-AMP and the transfer of the activated lipoyl onto the lipoyl domains of lipoate-dependent enzymes.
  Evidence for the pathway: by sequence model
